Enzyme: glucose-6-phosphatase
EC 3.1.3.9
Class: Hydrolases > Acting on ester bonds > Phosphoric-monoester hydrolases
Systematic name: D-glucose-6-phosphate phosphohydrolase
Also called: glucose 6-phosphate phosphatase

Reaction:
* D-glucose 6-phosphate + H2O = D-glucose + phosphate

Reactions in KEGG:
* D-Glucose 6-phosphate + H2O <=> D-Glucose + Orthophosphate (R00303)
* alpha-D-Glucose 6-phosphate + H2O <=> alpha-D-Glucose + Orthophosphate (R01788)

Substrates:
* D-glucose 6-phosphate; H2O

Products:
* D-glucose; phosphate

Pathways:
* Glycolysis / Gluconeogenesis (map00010)
* Galactose metabolism (map00052)
* Starch and sucrose metabolism (map00500)
* Metabolic pathways (map01100)
* Biosynthesis of secondary metabolites (map01110)

Comment:
* Wide distribution in animal tissues. Also catalyses potent transphosphorylations from carbamoyl phosphate, hexose phosphates, diphosphate, phosphoenolpyruvate and nucleoside di- and triphosphates, to D-glucose, D-mannose, 3-methyl-D-glucose or 2-deoxy-D-glucose [cf. EC 2.7.1.62 (phosphoramidate---hexose phosphotransferase), EC 2.7.1.79 (diphosphate---glycerol phosphotransferase) and EC 3.9.1.1 (phosphoamidase)].

Orthologs:
* glucose-6-phosphatase (G6PC, K01084): human G6PC1, G6PC2, G6PC3

History:
* EC 3.1.3.9 created 1961

References:
* Anchors JM and Karnovsky ML. Purification of cerebral glucose-6-phosphatase. An enzyme involved in sleep. J Biol Chem 250:6408-16 (1975) PMID:169241
* Colilla W et al. Mammalian carbamyl phosphate : glucose phosphotransferase and glucose-6-phosphate phosphohydrolase: extended tissue distribution. Biochim Biophys Acta 377:117-25 (1975) PMID:164220
* Nordlie RC. Glucose-6-phosphatase, hydrolytic and synthetic activities. In: Boyer PD (ed). The Enzymes. 3rd ed. Vol. 4. New York: Academic Press; 1971. p. 543-610.
* Nordlie RC. Metabolic regulation by multifunctional glucose-6-phosphatase. Curr Top Cell Regul 8:33-117 (1974) PMID:4370737
